varespladib methyl
Oxyuranus scutellatus, Comparative Toxicogenomics Database, MeSH C545088

Effects on cell and tissue processes:
- varespladib methyl results in decreased phospholipase A2 activity (PMID 27571102)
